Automatic matches of the figure's words to Homo sapiens gene names (unchecked): PPARA, CD36

Caption: Heme is broken down by heme oxygenase to produce carbon monoxide (CO), iron (Fe), and biliverdin. In normal, healthy hepatocytes biliverdin is converted to bilirubin via biliverdin reductase A (BVRA). Bilirubin prevents hepatic steatosis by elevating the peroxisomal proliferator activated receptor α (PPARα) transcriptional activity to increase fat burning genes. Alterations in bilirubin production by BVRA result in marked steatosis in hepatocytes. Bilirubin is conjugated in hepatocytes by the UGT1A1 UDP-glucuronosyltransferase enzyme and excreted to bile eventually reaching the intestine. Conjugated bilirubin is deconjugated by the gut bacteria and reduced to urobilinoids.
Paper: Bilirubin in the Liver to Gut Signaling Axis. Abdul-rizaq Hamoud, et al. Trends Endocrinol Metab. ;29(3):140-150. PMC5831340, F1
Pathway figure: Bilirubin in the Liver to Gut Signaling Axis
